Curated chemical-gene interactions, Comparative Toxicogenomics Database (part 80 of 110)
Organism: Homo sapiens

- [NOG protein co-treated with Phenylmercuric Acetate co-treated with the compound co-treated with 4-(5-benzo(1,3)dioxol-5-yl-4-pyridin-2-yl-1H-imidazol-2-yl)benzamide] results in decreased expression of PHTF2 mRNA (PMID 27188386)
- [NOG protein co-treated with Phenylmercuric Acetate co-treated with the compound co-treated with 4-(5-benzo(1,3)dioxol-5-yl-4-pyridin-2-yl-1H-imidazol-2-yl)benzamide] results in decreased expression of PHYHIP mRNA (PMID 27188386)
- [NOG protein co-treated with Phenylmercuric Acetate co-treated with the compound co-treated with 4-(5-benzo(1,3)dioxol-5-yl-4-pyridin-2-yl-1H-imidazol-2-yl)benzamide] results in decreased expression of PHYH mRNA (PMID 27188386)
- [NOG protein co-treated with Phenylmercuric Acetate co-treated with the compound co-treated with 4-(5-benzo(1,3)dioxol-5-yl-4-pyridin-2-yl-1H-imidazol-2-yl)benzamide] results in decreased expression of PIERCE1 mRNA (PMID 27188386)
- [NOG protein co-treated with Phenylmercuric Acetate co-treated with the compound co-treated with 4-(5-benzo(1,3)dioxol-5-yl-4-pyridin-2-yl-1H-imidazol-2-yl)benzamide] results in decreased expression of PIERCE2 mRNA (PMID 27188386)
- [NOG protein co-treated with Phenylmercuric Acetate co-treated with the compound co-treated with 4-(5-benzo(1,3)dioxol-5-yl-4-pyridin-2-yl-1H-imidazol-2-yl)benzamide] results in decreased expression of PIF1 mRNA (PMID 27188386)
- [NOG protein co-treated with Phenylmercuric Acetate co-treated with the compound co-treated with 4-(5-benzo(1,3)dioxol-5-yl-4-pyridin-2-yl-1H-imidazol-2-yl)benzamide] results in decreased expression of PIK3AP1 mRNA (PMID 27188386)
- [NOG protein co-treated with Phenylmercuric Acetate co-treated with the compound co-treated with 4-(5-benzo(1,3)dioxol-5-yl-4-pyridin-2-yl-1H-imidazol-2-yl)benzamide] results in decreased expression of PIK3R5 mRNA (PMID 27188386)
- [NOG protein co-treated with Phenylmercuric Acetate co-treated with the compound co-treated with 4-(5-benzo(1,3)dioxol-5-yl-4-pyridin-2-yl-1H-imidazol-2-yl)benzamide] results in decreased expression of PIMREG mRNA (PMID 27188386)
- [NOG protein co-treated with Phenylmercuric Acetate co-treated with the compound co-treated with 4-(5-benzo(1,3)dioxol-5-yl-4-pyridin-2-yl-1H-imidazol-2-yl)benzamide] results in decreased expression of PINLYP mRNA (PMID 27188386)
- [NOG protein co-treated with Phenylmercuric Acetate co-treated with the compound co-treated with 4-(5-benzo(1,3)dioxol-5-yl-4-pyridin-2-yl-1H-imidazol-2-yl)benzamide] results in decreased expression of PIP4K2A mRNA (PMID 27188386)
- [NOG protein co-treated with Phenylmercuric Acetate co-treated with the compound co-treated with 4-(5-benzo(1,3)dioxol-5-yl-4-pyridin-2-yl-1H-imidazol-2-yl)benzamide] results in decreased expression of PIPOX mRNA (PMID 27188386)
- [NOG protein co-treated with Phenylmercuric Acetate co-treated with the compound co-treated with 4-(5-benzo(1,3)dioxol-5-yl-4-pyridin-2-yl-1H-imidazol-2-yl)benzamide] results in decreased expression of PITPNM3 mRNA (PMID 27188386)
- [NOG protein co-treated with Phenylmercuric Acetate co-treated with the compound co-treated with 4-(5-benzo(1,3)dioxol-5-yl-4-pyridin-2-yl-1H-imidazol-2-yl)benzamide] results in decreased expression of PKDCC mRNA (PMID 27188386)
- [NOG protein co-treated with Phenylmercuric Acetate co-treated with the compound co-treated with 4-(5-benzo(1,3)dioxol-5-yl-4-pyridin-2-yl-1H-imidazol-2-yl)benzamide] results in decreased expression of PLAG1 mRNA (PMID 27188386)
- [NOG protein co-treated with Phenylmercuric Acetate co-treated with the compound co-treated with 4-(5-benzo(1,3)dioxol-5-yl-4-pyridin-2-yl-1H-imidazol-2-yl)benzamide] results in decreased expression of PLCL2 mRNA (PMID 27188386)
- [NOG protein co-treated with Phenylmercuric Acetate co-treated with the compound co-treated with 4-(5-benzo(1,3)dioxol-5-yl-4-pyridin-2-yl-1H-imidazol-2-yl)benzamide] results in decreased expression of PLEKHB1 mRNA (PMID 27188386)
- [NOG protein co-treated with Phenylmercuric Acetate co-treated with the compound co-treated with 4-(5-benzo(1,3)dioxol-5-yl-4-pyridin-2-yl-1H-imidazol-2-yl)benzamide] results in decreased expression of PLEKHG4 mRNA (PMID 27188386)
- [NOG protein co-treated with Phenylmercuric Acetate co-treated with the compound co-treated with 4-(5-benzo(1,3)dioxol-5-yl-4-pyridin-2-yl-1H-imidazol-2-yl)benzamide] results in decreased expression of PLEKHH2 mRNA (PMID 27188386)
- [NOG protein co-treated with Phenylmercuric Acetate co-treated with the compound co-treated with 4-(5-benzo(1,3)dioxol-5-yl-4-pyridin-2-yl-1H-imidazol-2-yl)benzamide] results in decreased expression of PLEKHM3 mRNA (PMID 27188386)
- [NOG protein co-treated with Phenylmercuric Acetate co-treated with the compound co-treated with 4-(5-benzo(1,3)dioxol-5-yl-4-pyridin-2-yl-1H-imidazol-2-yl)benzamide] results in decreased expression of PLLP mRNA (PMID 27188386)
- [NOG protein co-treated with Phenylmercuric Acetate co-treated with the compound co-treated with 4-(5-benzo(1,3)dioxol-5-yl-4-pyridin-2-yl-1H-imidazol-2-yl)benzamide] results in decreased expression of PLP1 mRNA (PMID 27188386)
- [NOG protein co-treated with Phenylmercuric Acetate co-treated with the compound co-treated with 4-(5-benzo(1,3)dioxol-5-yl-4-pyridin-2-yl-1H-imidazol-2-yl)benzamide] results in decreased expression of PLPPR4 mRNA (PMID 27188386)
- [NOG protein co-treated with Phenylmercuric Acetate co-treated with the compound co-treated with 4-(5-benzo(1,3)dioxol-5-yl-4-pyridin-2-yl-1H-imidazol-2-yl)benzamide] results in decreased expression of PLXNA4 mRNA (PMID 27188386)
- [NOG protein co-treated with Phenylmercuric Acetate co-treated with the compound co-treated with 4-(5-benzo(1,3)dioxol-5-yl-4-pyridin-2-yl-1H-imidazol-2-yl)benzamide] results in decreased expression of PLXNC1 mRNA (PMID 27188386)
- [NOG protein co-treated with Phenylmercuric Acetate co-treated with the compound co-treated with 4-(5-benzo(1,3)dioxol-5-yl-4-pyridin-2-yl-1H-imidazol-2-yl)benzamide] results in decreased expression of PMEL mRNA (PMID 27188386)
- [NOG protein co-treated with Phenylmercuric Acetate co-treated with the compound co-treated with 4-(5-benzo(1,3)dioxol-5-yl-4-pyridin-2-yl-1H-imidazol-2-yl)benzamide] results in decreased expression of PMEPA1 mRNA (PMID 27188386)
- [NOG protein co-treated with Phenylmercuric Acetate co-treated with the compound co-treated with 4-(5-benzo(1,3)dioxol-5-yl-4-pyridin-2-yl-1H-imidazol-2-yl)benzamide] results in decreased expression of PMVK mRNA (PMID 27188386)
- [NOG protein co-treated with Phenylmercuric Acetate co-treated with the compound co-treated with 4-(5-benzo(1,3)dioxol-5-yl-4-pyridin-2-yl-1H-imidazol-2-yl)benzamide] results in decreased expression of PNCK mRNA (PMID 27188386)
- [NOG protein co-treated with Phenylmercuric Acetate co-treated with the compound co-treated with 4-(5-benzo(1,3)dioxol-5-yl-4-pyridin-2-yl-1H-imidazol-2-yl)benzamide] results in decreased expression of PNISR mRNA (PMID 27188386)
- [NOG protein co-treated with Phenylmercuric Acetate co-treated with the compound co-treated with 4-(5-benzo(1,3)dioxol-5-yl-4-pyridin-2-yl-1H-imidazol-2-yl)benzamide] results in decreased expression of PNMA8A mRNA (PMID 27188386)
- [NOG protein co-treated with Phenylmercuric Acetate co-treated with the compound co-treated with 4-(5-benzo(1,3)dioxol-5-yl-4-pyridin-2-yl-1H-imidazol-2-yl)benzamide] results in decreased expression of PNPLA3 mRNA (PMID 27188386)
- [NOG protein co-treated with Phenylmercuric Acetate co-treated with the compound co-treated with 4-(5-benzo(1,3)dioxol-5-yl-4-pyridin-2-yl-1H-imidazol-2-yl)benzamide] results in decreased expression of PODXL2 mRNA (PMID 27188386)
- [NOG protein co-treated with Phenylmercuric Acetate co-treated with the compound co-treated with 4-(5-benzo(1,3)dioxol-5-yl-4-pyridin-2-yl-1H-imidazol-2-yl)benzamide] results in decreased expression of POLD3 mRNA (PMID 27188386)
- [NOG protein co-treated with Phenylmercuric Acetate co-treated with the compound co-treated with 4-(5-benzo(1,3)dioxol-5-yl-4-pyridin-2-yl-1H-imidazol-2-yl)benzamide] results in decreased expression of POLI mRNA (PMID 27188386)
- [NOG protein co-treated with Phenylmercuric Acetate co-treated with the compound co-treated with 4-(5-benzo(1,3)dioxol-5-yl-4-pyridin-2-yl-1H-imidazol-2-yl)benzamide] results in decreased expression of POLR1HASP mRNA (PMID 27188386)
- [NOG protein co-treated with Phenylmercuric Acetate co-treated with the compound co-treated with 4-(5-benzo(1,3)dioxol-5-yl-4-pyridin-2-yl-1H-imidazol-2-yl)benzamide] results in decreased expression of PON1 mRNA (PMID 27188386)
- [NOG protein co-treated with Phenylmercuric Acetate co-treated with the compound co-treated with 4-(5-benzo(1,3)dioxol-5-yl-4-pyridin-2-yl-1H-imidazol-2-yl)benzamide] results in decreased expression of POU2F3 mRNA (PMID 27188386)
- [NOG protein co-treated with Phenylmercuric Acetate co-treated with the compound co-treated with 4-(5-benzo(1,3)dioxol-5-yl-4-pyridin-2-yl-1H-imidazol-2-yl)benzamide] results in decreased expression of POU3F1 mRNA (PMID 27188386)
- [NOG protein co-treated with Phenylmercuric Acetate co-treated with the compound co-treated with 4-(5-benzo(1,3)dioxol-5-yl-4-pyridin-2-yl-1H-imidazol-2-yl)benzamide] results in decreased expression of POU5F1B mRNA (PMID 27188386)
- [NOG protein co-treated with Phenylmercuric Acetate co-treated with the compound co-treated with 4-(5-benzo(1,3)dioxol-5-yl-4-pyridin-2-yl-1H-imidazol-2-yl)benzamide] results in decreased expression of POU5F1P3 mRNA (PMID 27188386)
- [NOG protein co-treated with Phenylmercuric Acetate co-treated with the compound co-treated with 4-(5-benzo(1,3)dioxol-5-yl-4-pyridin-2-yl-1H-imidazol-2-yl)benzamide] results in decreased expression of PPFIA3 mRNA (PMID 27188386)
- [NOG protein co-treated with Phenylmercuric Acetate co-treated with the compound co-treated with 4-(5-benzo(1,3)dioxol-5-yl-4-pyridin-2-yl-1H-imidazol-2-yl)benzamide] results in decreased expression of PPFIA4 mRNA (PMID 27188386)
- [NOG protein co-treated with Phenylmercuric Acetate co-treated with the compound co-treated with 4-(5-benzo(1,3)dioxol-5-yl-4-pyridin-2-yl-1H-imidazol-2-yl)benzamide] results in decreased expression of PPIG mRNA (PMID 27188386)
- [NOG protein co-treated with Phenylmercuric Acetate co-treated with the compound co-treated with 4-(5-benzo(1,3)dioxol-5-yl-4-pyridin-2-yl-1H-imidazol-2-yl)benzamide] results in decreased expression of PPM1A mRNA (PMID 27188386)
- [NOG protein co-treated with Phenylmercuric Acetate co-treated with the compound co-treated with 4-(5-benzo(1,3)dioxol-5-yl-4-pyridin-2-yl-1H-imidazol-2-yl)benzamide] results in decreased expression of PPM1N mRNA (PMID 27188386)
- [NOG protein co-treated with Phenylmercuric Acetate co-treated with the compound co-treated with 4-(5-benzo(1,3)dioxol-5-yl-4-pyridin-2-yl-1H-imidazol-2-yl)benzamide] results in decreased expression of PPOX mRNA (PMID 27188386)
- [NOG protein co-treated with Phenylmercuric Acetate co-treated with the compound co-treated with 4-(5-benzo(1,3)dioxol-5-yl-4-pyridin-2-yl-1H-imidazol-2-yl)benzamide] results in decreased expression of PPP1R16A mRNA (PMID 27188386)
- [NOG protein co-treated with Phenylmercuric Acetate co-treated with the compound co-treated with 4-(5-benzo(1,3)dioxol-5-yl-4-pyridin-2-yl-1H-imidazol-2-yl)benzamide] results in decreased expression of PPP1R1A mRNA (PMID 27188386)
- [NOG protein co-treated with Phenylmercuric Acetate co-treated with the compound co-treated with 4-(5-benzo(1,3)dioxol-5-yl-4-pyridin-2-yl-1H-imidazol-2-yl)benzamide] results in decreased expression of PPP1R26 mRNA (PMID 27188386)
- [NOG protein co-treated with Phenylmercuric Acetate co-treated with the compound co-treated with 4-(5-benzo(1,3)dioxol-5-yl-4-pyridin-2-yl-1H-imidazol-2-yl)benzamide] results in decreased expression of PPP1R3C mRNA (PMID 27188386)
- [NOG protein co-treated with Phenylmercuric Acetate co-treated with the compound co-treated with 4-(5-benzo(1,3)dioxol-5-yl-4-pyridin-2-yl-1H-imidazol-2-yl)benzamide] results in decreased expression of PPP1R3E mRNA (PMID 27188386)
- [NOG protein co-treated with Phenylmercuric Acetate co-treated with the compound co-treated with 4-(5-benzo(1,3)dioxol-5-yl-4-pyridin-2-yl-1H-imidazol-2-yl)benzamide] results in decreased expression of PPP1R9A mRNA (PMID 27188386)
- [NOG protein co-treated with Phenylmercuric Acetate co-treated with the compound co-treated with 4-(5-benzo(1,3)dioxol-5-yl-4-pyridin-2-yl-1H-imidazol-2-yl)benzamide] results in decreased expression of PPP2CA mRNA (PMID 27188386)
- [NOG protein co-treated with Phenylmercuric Acetate co-treated with the compound co-treated with 4-(5-benzo(1,3)dioxol-5-yl-4-pyridin-2-yl-1H-imidazol-2-yl)benzamide] results in decreased expression of PPP2R2B mRNA (PMID 27188386)
- [NOG protein co-treated with Phenylmercuric Acetate co-treated with the compound co-treated with 4-(5-benzo(1,3)dioxol-5-yl-4-pyridin-2-yl-1H-imidazol-2-yl)benzamide] results in decreased expression of PPP2R5E mRNA (PMID 27188386)
- [NOG protein co-treated with Phenylmercuric Acetate co-treated with the compound co-treated with 4-(5-benzo(1,3)dioxol-5-yl-4-pyridin-2-yl-1H-imidazol-2-yl)benzamide] results in decreased expression of PPP4R2 mRNA (PMID 27188386)
- [NOG protein co-treated with Phenylmercuric Acetate co-treated with the compound co-treated with 4-(5-benzo(1,3)dioxol-5-yl-4-pyridin-2-yl-1H-imidazol-2-yl)benzamide] results in decreased expression of PPP4R3B mRNA (PMID 27188386)
- [NOG protein co-treated with Phenylmercuric Acetate co-treated with the compound co-treated with 4-(5-benzo(1,3)dioxol-5-yl-4-pyridin-2-yl-1H-imidazol-2-yl)benzamide] results in decreased expression of PRDM14 mRNA (PMID 27188386)
- [NOG protein co-treated with Phenylmercuric Acetate co-treated with the compound co-treated with 4-(5-benzo(1,3)dioxol-5-yl-4-pyridin-2-yl-1H-imidazol-2-yl)benzamide] results in decreased expression of PRDM16 mRNA (PMID 27188386)
- [NOG protein co-treated with Phenylmercuric Acetate co-treated with the compound co-treated with 4-(5-benzo(1,3)dioxol-5-yl-4-pyridin-2-yl-1H-imidazol-2-yl)benzamide] results in decreased expression of PREP mRNA (PMID 27188386)
- [NOG protein co-treated with Phenylmercuric Acetate co-treated with the compound co-treated with 4-(5-benzo(1,3)dioxol-5-yl-4-pyridin-2-yl-1H-imidazol-2-yl)benzamide] results in decreased expression of PREX2 mRNA (PMID 27188386)
- [NOG protein co-treated with Phenylmercuric Acetate co-treated with the compound co-treated with 4-(5-benzo(1,3)dioxol-5-yl-4-pyridin-2-yl-1H-imidazol-2-yl)benzamide] results in decreased expression of PRIM2 mRNA (PMID 27188386)
- [NOG protein co-treated with Phenylmercuric Acetate co-treated with the compound co-treated with 4-(5-benzo(1,3)dioxol-5-yl-4-pyridin-2-yl-1H-imidazol-2-yl)benzamide] results in decreased expression of PRIMA1 mRNA (PMID 27188386)
- [NOG protein co-treated with Phenylmercuric Acetate co-treated with the compound co-treated with 4-(5-benzo(1,3)dioxol-5-yl-4-pyridin-2-yl-1H-imidazol-2-yl)benzamide] results in decreased expression of PRKAA2 mRNA (PMID 27188386)
- [NOG protein co-treated with Phenylmercuric Acetate co-treated with the compound co-treated with 4-(5-benzo(1,3)dioxol-5-yl-4-pyridin-2-yl-1H-imidazol-2-yl)benzamide] results in decreased expression of PRKACB mRNA (PMID 27188386)
- [NOG protein co-treated with Phenylmercuric Acetate co-treated with the compound co-treated with 4-(5-benzo(1,3)dioxol-5-yl-4-pyridin-2-yl-1H-imidazol-2-yl)benzamide] results in decreased expression of PRKAG2-AS1 mRNA (PMID 27188386)
- [NOG protein co-treated with Phenylmercuric Acetate co-treated with the compound co-treated with 4-(5-benzo(1,3)dioxol-5-yl-4-pyridin-2-yl-1H-imidazol-2-yl)benzamide] results in decreased expression of PRKCB mRNA (PMID 27188386)
- [NOG protein co-treated with Phenylmercuric Acetate co-treated with the compound co-treated with 4-(5-benzo(1,3)dioxol-5-yl-4-pyridin-2-yl-1H-imidazol-2-yl)benzamide] results in decreased expression of PRKG1 mRNA (PMID 27188386)
- [NOG protein co-treated with Phenylmercuric Acetate co-treated with the compound co-treated with 4-(5-benzo(1,3)dioxol-5-yl-4-pyridin-2-yl-1H-imidazol-2-yl)benzamide] results in decreased expression of PRMT8 mRNA (PMID 27188386)
- [NOG protein co-treated with Phenylmercuric Acetate co-treated with the compound co-treated with 4-(5-benzo(1,3)dioxol-5-yl-4-pyridin-2-yl-1H-imidazol-2-yl)benzamide] results in decreased expression of PROK2 mRNA (PMID 27188386)
- [NOG protein co-treated with Phenylmercuric Acetate co-treated with the compound co-treated with 4-(5-benzo(1,3)dioxol-5-yl-4-pyridin-2-yl-1H-imidazol-2-yl)benzamide] results in decreased expression of PRORSD1P mRNA (PMID 27188386)
- [NOG protein co-treated with Phenylmercuric Acetate co-treated with the compound co-treated with 4-(5-benzo(1,3)dioxol-5-yl-4-pyridin-2-yl-1H-imidazol-2-yl)benzamide] results in decreased expression of PRPS1 mRNA (PMID 27188386)
- [NOG protein co-treated with Phenylmercuric Acetate co-treated with the compound co-treated with 4-(5-benzo(1,3)dioxol-5-yl-4-pyridin-2-yl-1H-imidazol-2-yl)benzamide] results in decreased expression of PRPS2 mRNA (PMID 27188386)
- [NOG protein co-treated with Phenylmercuric Acetate co-treated with the compound co-treated with 4-(5-benzo(1,3)dioxol-5-yl-4-pyridin-2-yl-1H-imidazol-2-yl)benzamide] results in decreased expression of PRR14L mRNA (PMID 27188386)
- [NOG protein co-treated with Phenylmercuric Acetate co-treated with the compound co-treated with 4-(5-benzo(1,3)dioxol-5-yl-4-pyridin-2-yl-1H-imidazol-2-yl)benzamide] results in decreased expression of PRRT2 mRNA (PMID 27188386)
- [NOG protein co-treated with Phenylmercuric Acetate co-treated with the compound co-treated with 4-(5-benzo(1,3)dioxol-5-yl-4-pyridin-2-yl-1H-imidazol-2-yl)benzamide] results in decreased expression of PRRX1 mRNA (PMID 27188386)
- [NOG protein co-treated with Phenylmercuric Acetate co-treated with the compound co-treated with 4-(5-benzo(1,3)dioxol-5-yl-4-pyridin-2-yl-1H-imidazol-2-yl)benzamide] results in decreased expression of PRSS23 mRNA (PMID 27188386)
- [NOG protein co-treated with Phenylmercuric Acetate co-treated with the compound co-treated with 4-(5-benzo(1,3)dioxol-5-yl-4-pyridin-2-yl-1H-imidazol-2-yl)benzamide] results in decreased expression of PRUNE2 mRNA (PMID 27188386)
- [NOG protein co-treated with Phenylmercuric Acetate co-treated with the compound co-treated with 4-(5-benzo(1,3)dioxol-5-yl-4-pyridin-2-yl-1H-imidazol-2-yl)benzamide] results in decreased expression of PSD3 mRNA (PMID 27188386)
- [NOG protein co-treated with Phenylmercuric Acetate co-treated with the compound co-treated with 4-(5-benzo(1,3)dioxol-5-yl-4-pyridin-2-yl-1H-imidazol-2-yl)benzamide] results in decreased expression of PSIP1 mRNA (PMID 27188386)
- [NOG protein co-treated with Phenylmercuric Acetate co-treated with the compound co-treated with 4-(5-benzo(1,3)dioxol-5-yl-4-pyridin-2-yl-1H-imidazol-2-yl)benzamide] results in decreased expression of PSMB8 mRNA (PMID 27188386)
- [NOG protein co-treated with Phenylmercuric Acetate co-treated with the compound co-treated with 4-(5-benzo(1,3)dioxol-5-yl-4-pyridin-2-yl-1H-imidazol-2-yl)benzamide] results in decreased expression of PSMB9 mRNA (PMID 27188386)
- [NOG protein co-treated with Phenylmercuric Acetate co-treated with the compound co-treated with 4-(5-benzo(1,3)dioxol-5-yl-4-pyridin-2-yl-1H-imidazol-2-yl)benzamide] results in decreased expression of PTBP2 mRNA (PMID 27188386)
- [NOG protein co-treated with Phenylmercuric Acetate co-treated with the compound co-treated with 4-(5-benzo(1,3)dioxol-5-yl-4-pyridin-2-yl-1H-imidazol-2-yl)benzamide] results in decreased expression of PTCH1 mRNA (PMID 27188386)
- [NOG protein co-treated with Phenylmercuric Acetate co-treated with the compound co-treated with 4-(5-benzo(1,3)dioxol-5-yl-4-pyridin-2-yl-1H-imidazol-2-yl)benzamide] results in decreased expression of PTGIS mRNA (PMID 27188386)
- [NOG protein co-treated with Phenylmercuric Acetate co-treated with the compound co-treated with 4-(5-benzo(1,3)dioxol-5-yl-4-pyridin-2-yl-1H-imidazol-2-yl)benzamide] results in decreased expression of PTGS1 mRNA (PMID 27188386)
- [NOG protein co-treated with Phenylmercuric Acetate co-treated with the compound co-treated with 4-(5-benzo(1,3)dioxol-5-yl-4-pyridin-2-yl-1H-imidazol-2-yl)benzamide] results in decreased expression of PTK2 mRNA (PMID 27188386)
- [NOG protein co-treated with Phenylmercuric Acetate co-treated with the compound co-treated with 4-(5-benzo(1,3)dioxol-5-yl-4-pyridin-2-yl-1H-imidazol-2-yl)benzamide] results in decreased expression of PTN mRNA (PMID 27188386)
- [NOG protein co-treated with Phenylmercuric Acetate co-treated with the compound co-treated with 4-(5-benzo(1,3)dioxol-5-yl-4-pyridin-2-yl-1H-imidazol-2-yl)benzamide] results in decreased expression of PTP4A3 mRNA (PMID 27188386)
- [NOG protein co-treated with Phenylmercuric Acetate co-treated with the compound co-treated with 4-(5-benzo(1,3)dioxol-5-yl-4-pyridin-2-yl-1H-imidazol-2-yl)benzamide] results in decreased expression of PTPDC1 mRNA (PMID 27188386)
- [NOG protein co-treated with Phenylmercuric Acetate co-treated with the compound co-treated with 4-(5-benzo(1,3)dioxol-5-yl-4-pyridin-2-yl-1H-imidazol-2-yl)benzamide] results in decreased expression of PTPN5 mRNA (PMID 27188386)
- [NOG protein co-treated with Phenylmercuric Acetate co-treated with the compound co-treated with 4-(5-benzo(1,3)dioxol-5-yl-4-pyridin-2-yl-1H-imidazol-2-yl)benzamide] results in decreased expression of PTPRN2 mRNA (PMID 27188386)
- [NOG protein co-treated with Phenylmercuric Acetate co-treated with the compound co-treated with 4-(5-benzo(1,3)dioxol-5-yl-4-pyridin-2-yl-1H-imidazol-2-yl)benzamide] results in decreased expression of PTPRO mRNA (PMID 27188386)
- [NOG protein co-treated with Phenylmercuric Acetate co-treated with the compound co-treated with 4-(5-benzo(1,3)dioxol-5-yl-4-pyridin-2-yl-1H-imidazol-2-yl)benzamide] results in decreased expression of PTPRS mRNA (PMID 27188386)
- [NOG protein co-treated with Phenylmercuric Acetate co-treated with the compound co-treated with 4-(5-benzo(1,3)dioxol-5-yl-4-pyridin-2-yl-1H-imidazol-2-yl)benzamide] results in decreased expression of PTPRZ1 mRNA (PMID 27188386)
- [NOG protein co-treated with Phenylmercuric Acetate co-treated with the compound co-treated with 4-(5-benzo(1,3)dioxol-5-yl-4-pyridin-2-yl-1H-imidazol-2-yl)benzamide] results in decreased expression of PTTG1 mRNA (PMID 27188386)
- [NOG protein co-treated with Phenylmercuric Acetate co-treated with the compound co-treated with 4-(5-benzo(1,3)dioxol-5-yl-4-pyridin-2-yl-1H-imidazol-2-yl)benzamide] results in decreased expression of PTX3 mRNA (PMID 27188386)
- [NOG protein co-treated with Phenylmercuric Acetate co-treated with the compound co-treated with 4-(5-benzo(1,3)dioxol-5-yl-4-pyridin-2-yl-1H-imidazol-2-yl)benzamide] results in decreased expression of PURB mRNA (PMID 27188386)
- [NOG protein co-treated with Phenylmercuric Acetate co-treated with the compound co-treated with 4-(5-benzo(1,3)dioxol-5-yl-4-pyridin-2-yl-1H-imidazol-2-yl)benzamide] results in decreased expression of PURG mRNA (PMID 27188386)
- [NOG protein co-treated with Phenylmercuric Acetate co-treated with the compound co-treated with 4-(5-benzo(1,3)dioxol-5-yl-4-pyridin-2-yl-1H-imidazol-2-yl)benzamide] results in decreased expression of PVALB mRNA (PMID 27188386)
- [NOG protein co-treated with Phenylmercuric Acetate co-treated with the compound co-treated with 4-(5-benzo(1,3)dioxol-5-yl-4-pyridin-2-yl-1H-imidazol-2-yl)benzamide] results in decreased expression of PWAR5 mRNA (PMID 27188386)
- [NOG protein co-treated with Phenylmercuric Acetate co-treated with the compound co-treated with 4-(5-benzo(1,3)dioxol-5-yl-4-pyridin-2-yl-1H-imidazol-2-yl)benzamide] results in decreased expression of PWWP2A mRNA (PMID 27188386)
- [NOG protein co-treated with Phenylmercuric Acetate co-treated with the compound co-treated with 4-(5-benzo(1,3)dioxol-5-yl-4-pyridin-2-yl-1H-imidazol-2-yl)benzamide] results in decreased expression of PXMP4 mRNA (PMID 27188386)
- [NOG protein co-treated with Phenylmercuric Acetate co-treated with the compound co-treated with 4-(5-benzo(1,3)dioxol-5-yl-4-pyridin-2-yl-1H-imidazol-2-yl)benzamide] results in decreased expression of PXYLP1 mRNA (PMID 27188386)
- [NOG protein co-treated with Phenylmercuric Acetate co-treated with the compound co-treated with 4-(5-benzo(1,3)dioxol-5-yl-4-pyridin-2-yl-1H-imidazol-2-yl)benzamide] results in decreased expression of PYGO1 mRNA (PMID 27188386)
- [NOG protein co-treated with Phenylmercuric Acetate co-treated with the compound co-treated with 4-(5-benzo(1,3)dioxol-5-yl-4-pyridin-2-yl-1H-imidazol-2-yl)benzamide] results in decreased expression of RAB33A mRNA (PMID 27188386)
- [NOG protein co-treated with Phenylmercuric Acetate co-treated with the compound co-treated with 4-(5-benzo(1,3)dioxol-5-yl-4-pyridin-2-yl-1H-imidazol-2-yl)benzamide] results in decreased expression of RAB3C mRNA (PMID 27188386)
- [NOG protein co-treated with Phenylmercuric Acetate co-treated with the compound co-treated with 4-(5-benzo(1,3)dioxol-5-yl-4-pyridin-2-yl-1H-imidazol-2-yl)benzamide] results in decreased expression of RAB3IP mRNA (PMID 27188386)
- [NOG protein co-treated with Phenylmercuric Acetate co-treated with the compound co-treated with 4-(5-benzo(1,3)dioxol-5-yl-4-pyridin-2-yl-1H-imidazol-2-yl)benzamide] results in decreased expression of RAB6B mRNA (PMID 27188386)
- [NOG protein co-treated with Phenylmercuric Acetate co-treated with the compound co-treated with 4-(5-benzo(1,3)dioxol-5-yl-4-pyridin-2-yl-1H-imidazol-2-yl)benzamide] results in decreased expression of RAB8B mRNA (PMID 27188386)
- [NOG protein co-treated with Phenylmercuric Acetate co-treated with the compound co-treated with 4-(5-benzo(1,3)dioxol-5-yl-4-pyridin-2-yl-1H-imidazol-2-yl)benzamide] results in decreased expression of RACK1 mRNA (PMID 27188386)
- [NOG protein co-treated with Phenylmercuric Acetate co-treated with the compound co-treated with 4-(5-benzo(1,3)dioxol-5-yl-4-pyridin-2-yl-1H-imidazol-2-yl)benzamide] results in decreased expression of RAD1 mRNA (PMID 27188386)
- [NOG protein co-treated with Phenylmercuric Acetate co-treated with the compound co-treated with 4-(5-benzo(1,3)dioxol-5-yl-4-pyridin-2-yl-1H-imidazol-2-yl)benzamide] results in decreased expression of RAD54B mRNA (PMID 27188386)
- [NOG protein co-treated with Phenylmercuric Acetate co-treated with the compound co-treated with 4-(5-benzo(1,3)dioxol-5-yl-4-pyridin-2-yl-1H-imidazol-2-yl)benzamide] results in decreased expression of RAI2 mRNA (PMID 27188386)
- [NOG protein co-treated with Phenylmercuric Acetate co-treated with the compound co-treated with 4-(5-benzo(1,3)dioxol-5-yl-4-pyridin-2-yl-1H-imidazol-2-yl)benzamide] results in decreased expression of RALGPS1 mRNA (PMID 27188386)
- [NOG protein co-treated with Phenylmercuric Acetate co-treated with the compound co-treated with 4-(5-benzo(1,3)dioxol-5-yl-4-pyridin-2-yl-1H-imidazol-2-yl)benzamide] results in decreased expression of RAP1GDS1 mRNA (PMID 27188386)
- [NOG protein co-treated with Phenylmercuric Acetate co-treated with the compound co-treated with 4-(5-benzo(1,3)dioxol-5-yl-4-pyridin-2-yl-1H-imidazol-2-yl)benzamide] results in decreased expression of RASA2 mRNA (PMID 27188386)
- [NOG protein co-treated with Phenylmercuric Acetate co-treated with the compound co-treated with 4-(5-benzo(1,3)dioxol-5-yl-4-pyridin-2-yl-1H-imidazol-2-yl)benzamide] results in decreased expression of RASGEF1A mRNA (PMID 27188386)
- [NOG protein co-treated with Phenylmercuric Acetate co-treated with the compound co-treated with 4-(5-benzo(1,3)dioxol-5-yl-4-pyridin-2-yl-1H-imidazol-2-yl)benzamide] results in decreased expression of RASGEF1C mRNA (PMID 27188386)
- [NOG protein co-treated with Phenylmercuric Acetate co-treated with the compound co-treated with 4-(5-benzo(1,3)dioxol-5-yl-4-pyridin-2-yl-1H-imidazol-2-yl)benzamide] results in decreased expression of RASGRP1 mRNA (PMID 27188386)
- [NOG protein co-treated with Phenylmercuric Acetate co-treated with the compound co-treated with 4-(5-benzo(1,3)dioxol-5-yl-4-pyridin-2-yl-1H-imidazol-2-yl)benzamide] results in decreased expression of RASSF10 mRNA (PMID 27188386)
- [NOG protein co-treated with Phenylmercuric Acetate co-treated with the compound co-treated with 4-(5-benzo(1,3)dioxol-5-yl-4-pyridin-2-yl-1H-imidazol-2-yl)benzamide] results in decreased expression of RAX mRNA (PMID 27188386)
- [NOG protein co-treated with Phenylmercuric Acetate co-treated with the compound co-treated with 4-(5-benzo(1,3)dioxol-5-yl-4-pyridin-2-yl-1H-imidazol-2-yl)benzamide] results in decreased expression of RBAK mRNA (PMID 27188386)
- [NOG protein co-treated with Phenylmercuric Acetate co-treated with the compound co-treated with 4-(5-benzo(1,3)dioxol-5-yl-4-pyridin-2-yl-1H-imidazol-2-yl)benzamide] results in decreased expression of RBFOX3 mRNA (PMID 27188386)
- [NOG protein co-treated with Phenylmercuric Acetate co-treated with the compound co-treated with 4-(5-benzo(1,3)dioxol-5-yl-4-pyridin-2-yl-1H-imidazol-2-yl)benzamide] results in decreased expression of RBM12B mRNA (PMID 27188386)
- [NOG protein co-treated with Phenylmercuric Acetate co-treated with the compound co-treated with 4-(5-benzo(1,3)dioxol-5-yl-4-pyridin-2-yl-1H-imidazol-2-yl)benzamide] results in decreased expression of RBM12 mRNA (PMID 27188386)
- [NOG protein co-treated with Phenylmercuric Acetate co-treated with the compound co-treated with 4-(5-benzo(1,3)dioxol-5-yl-4-pyridin-2-yl-1H-imidazol-2-yl)benzamide] results in decreased expression of RBM24 mRNA (PMID 27188386)
- [NOG protein co-treated with Phenylmercuric Acetate co-treated with the compound co-treated with 4-(5-benzo(1,3)dioxol-5-yl-4-pyridin-2-yl-1H-imidazol-2-yl)benzamide] results in decreased expression of RBMX mRNA (PMID 27188386)

Compound: dorsomorphin (MeSH C516138)
